Prdm1: innate immunity interactions
Curated in InnateDB. Organism: Mus musculus.

- Irf4 physically associates with Prdm1 promoter (physical association). chromatin immunoprecipitation assay, B cell, PMID 22370718
- Prdm1 physically associates with Prdm1 promoter (physical association). chromatin immunoprecipitation assay, keratinocyte, PMID 17846422
- Prdm1 transcriptionally down-regulates Dusp16 (transcriptional regulation; Dusp16 DNA). chromatin immunoprecipitation assay, keratinocyte, PMID 17846422
- Prdm1 transcriptionally down-regulates Fos (transcriptional regulation; Fos DNA). chromatin immunoprecipitation assay, keratinocyte, PMID 17846422
- Prdm1 transcriptionally down-regulates Nfat5 (transcriptional regulation). chromatin immunoprecipitation assay, keratinocyte, PMID 17846422
- Stat3 physically associates with Prdm1 promoter (physical association). chromatin immunoprecipitation assay, B cell, PMID 22370718